Ext1 mouse PMID:25741008
Organism: Mus musculus
Type: Gene Ontology causal activity model
Gene products: Ext1

Activities:
1. activity of Ext1 [PMID 25741008]
   is causally upstream of or within cellular response to virus [PMID 25741008] (Filovirus)